Reaction: 3-Dehydrocholic acid + NADP(+) + 2 H2O = cholate + O2 + NADPH
Not balanced or not checked.
Compounds:
- 3-Dehydrocholic acid (MNXM1091751; biggM:3dhchol)
- NADP(+) (MNXM5; chebi:58349), C21H25N7O17P3, charge -3, SMILES NC(=O)C1=CC=C[N+]([C@@H]2O[C@H](COP(=O)([O-])OP(=O)([O-])OC[C@H]3O[C@@H](N4C=NC5=C4N=CN=C5N)[C@H](OP(=O)([O-])[O-])[C@@H]3O)[C@@H](O)[C@H]2O)=C1
- H2O (WATER; mnx:WATER), H2O, charge 0, SMILES [H]O[H]
- cholate (MNXM1371683; chebi:29747), C24H39O5, charge -1, SMILES C[C@H](CCC(=O)[O-])[C@H]1CC[C@H]2[C@@H]3[C@H](O)C[C@@H]4C[C@H](O)CC[C@]4(C)[C@H]3C[C@H](O)[C@]12C
- O2 (MNXM735438; chebi:15379), O2, charge 0, SMILES O=O
- NADPH (MNXM738702; chebi:57783), C21H26N7O17P3, charge -4, SMILES NC(=O)C1=CN([C@@H]2O[C@H](COP(=O)([O-])OP(=O)([O-])OC[C@H]3O[C@@H](N4C=NC5=C4N=CN=C5N)[C@H](OP(=O)([O-])[O-])[C@@H]3O)[C@@H](O)[C@H]2O)C=CC1

The same reaction in each source database:
- BiGG: 2 H2O H2O + Nicotinamide adenine dinucleotide phosphate + 3-Dehydrocholic acid; 3oxo-7alpha,12alpha-Dihydroxy-5beta-cholan-24-oic acid = H+ + Nicotinamide adenine dinucleotide phosphate - reduced + O2 O2 + Cholate c

Names: 3-dehydrocholic acid formation

Source identifiers: BiGG 3DHCAS
MetaNetX MNXR153908
